USP4: pathway-derived functional interactions
Reactome functional interaction network. Organism: Homo sapiens.

USP4 acts on [catalysis, same complex, shared input] TRAF2, TRAF6.